tubulin-specific chaperone C
KEGG ortholog K21766
Symbol: TBCC

[Functional classification]
  KEGG Orthology (KO) > Brite Hierarchies > Protein families: signaling and cellular processes > Cytoskeleton proteins
  Cytoskeleton proteins > Eukaryotic cytoskeleton proteins > Microtubules > Tubulin-binding proteins > Others

[Genes in model organisms]
  Homo sapiens (human): TBCC
  Mus musculus (house mouse): Tbcc
  Drosophila melanogaster (fruit fly): Tbcc
  Caenorhabditis elegans (nematode): tbcc-1
  Saccharomyces cerevisiae (budding yeast): CIN2
  Arabidopsis thaliana (thale cress): POR
  Rattus norvegicus (rat): Tbcc
  Danio rerio (zebrafish): tbcc
  Schizosaccharomyces pombe (fission yeast): tbc1
  Oryza sativa japonica (Japanese rice): 9270548

[Cross-references]
  GO: 0015631

[References]
  Bartolini F et al. Functional overlap between retinitis pigmentosa 2 protein and the tubulin-specific chaperone cofactor C. J Biol Chem 277:14629-34 (2002) doi:10.1074/jbc.M200128200
